MNXR167572: reaction in the MetaNetX namespace

Reaction: reduced [NADPH--hemoprotein reductase] (MNXM1090405) + 22-hydroxydocosanoate (MNXM6761) + O2 (MNXM735438) = oxidized [NADPH--hemoprotein reductase] (MNXM1090406) + 22-oxodocosanoate (MNXM6762) + 2 H2O (WATER)
Not balanced or not checked.
Compounds:
- reduced [NADPH--hemoprotein reductase] (MNXM1090405; rheaG:11964)
- 22-hydroxydocosanoate (MNXM6761; chebi:76304), C22H43O3, charge -1, SMILES O=C([O-])CCCCCCCCCCCCCCCCCCCCCO
- O2 (MNXM735438; chebi:15379), O2, charge 0, SMILES O=O
- oxidized [NADPH--hemoprotein reductase] (MNXM1090406; rheaG:11965)
- 22-oxodocosanoate (MNXM6762; chebi:76298), C22H41O3, charge -1, SMILES O=CCCCCCCCCCCCCCCCCCCCCC(=O)[O-]
- H2O (WATER; mnx:WATER), H2O, charge 0, SMILES [H]O[H]

The same reaction in each source database:
- Rhea 39055: 22-hydroxydocosanoate + reduced [NADPH--hemoprotein reductase] + O2 = 22-oxodocosanoate + oxidized [NADPH--hemoprotein reductase] + 2 H2O + H(+)
